Organism: Carboxydothermus hydrogenoformans (strain ATCC BAA-161 / DSM 6008 / Z-2901)

Member: Elongation factor P, gene efp (CHY_1872), UniProt Q3AAZ2
  Location: Cytoplasm
  Function: Involved in peptide bond synthesis. Stimulates efficient translation and peptide-bond synthesis on native or reconstituted 70S ribosomes in vitro. Probably functions indirectly by altering the affinity of the ribosome for aminoacyl-tRNA, thus increasing their reactivity as acceptors for peptidyl transferase.
  Evidence for the pathway: by sequence model

Pathway: polypeptide chain elongation (protein biosynthesis) in Carboxydothermus hydrogenoformans (strain ATCC BAA-161 / DSM 6008 / Z-2901).
